CTS1 (SGD:S000004276)
Organism: Saccharomyces cerevisiae S288C
Type: Gene Ontology causal activity model

Annotated activities:
- CTS1 has endochitinase activity [PMID 6799506]
- CTS1 acts in septum digestion after cytokinesis [PMID 1918080]
Other statements:
- CTS1 (located in cellular bud neck) [PMID 11747810]
- CTS1 (located in endoplasmic reticulum) [PMID 11914276]
- CTS1 (located in extracellular region) [PMID 19129178]
- CTS1 (located in fungal-type cell wall) [PMID 1918080]
- CTS1 (located in fungal-type vacuole) [PMID 26928762]
- CTS1 (located in nuclear envelope) [PMID 11914276]